MYLIP: innate immunity interactions
Curated in InnateDB. Organism: Homo sapiens.

EGR1 interacts with MYLIP (physical association; MYLIP dna). chromatin immunoprecipitation assay, lymphocyte, chronic myeloid leukemia cell line, PMID 20690147